# Dnmt1 (DNA methyltransferase 1)

Organism: Mus musculus
Source: TRRUST v2
Content: regulatory links found by sentence-based text mining and checked by hand

Targets, direction not stated (5):
- Cdkn1a (cyclin dependent kinase inhibitor 1A): PMID 19056828
- Dnmt1 (DNA methyltransferase 1): PMID 23457487
- Epcam (epithelial cell adhesion molecule): PMID 20940408
- Mt1 (metallothionein 1): PMID 12417732
- Trp53 (transformation related protein 53): PMID 24006445
